One subsystem of  (BioModels MODEL2408040003), a genome-scale metabolic model of an unnamed organism: 1 reaction.

- 32.26 ATP + 32.26 H2O + 0.4281 L_Alanine + 0.0628 AMP + 0.0932 L_Asparagine + 0.1728 L_Aspartate + 1e-06 Coenzyme_A + 0.1458 L_Glutamine + 0.2134 L_Glutamate + 0.2059 L_Proline + 0.2557 L_Arginine + 1e-06 Nicotinamide adenine dinucleotide + 0.0672 L_Cysteine + 0.3193 L_Serine + 1e-06 Dolichyl phosphate + 0.2297 Glycine + 0.1006 CMP + 0.0013 1 2 Diacylglycerol + 0.0256 Triglyceride + 0.062 Phosphatidylcholine + 0.0268 phosphatidylethanolamine + 0.0015 monoacylglycerol + 0.0092 phosphatidyl 1D myo inositol + 0.2134 L_Threonine + 0.096 L_Histidine + 0.1184 L_Lysine + 0.0804 L_Methionine + 0.0034 Mannan + 1e-06 R_Pantothenate + 0.1049 L_Phenylalanine + 0.0853 L_Tyrosine + 0.0333 Putrescine + 0.0067 Spermidine + 0.1023 GMP + 0.0099 dAMP + 0.0147 dGMP + 0.0147 dCMP + 0.0099 dTMP + 0.0593 UMP + 0.0565 Ergosterol + 0.0123 Zymosterol + 0.0384 L_Tryptophan + 0.106 L_Isoleucine + 0.3271 L_Leucine + 0.255 L_Valine + 0.0021 Cardiolipin + 1e-06 Pyridoxal 5 phosphate → 32.26 ADP + 32.26 Phosphate + 32.26 H in the cytosol. L donovani  Biomass  updated, no gene assigned.

Subsystem: *Demand